acylcholine acylhydrolase
KEGG reaction R01029

Equation:
Acylcholine + H2O <=> Choline + Carboxylate

Compounds:
  H2O (C00001, H2O)
  Carboxylate (C00060, CO2R)
  Choline (C00114, C5H14NO)
  Acylcholine (C01777, C6H13NO2R)

Substrate-product pairs:
  Carboxylate / Acylcholine (RC00020)
  Choline / Acylcholine (RC00041)

Enzymes:
  cholinesterase (EC 3.1.1.8)

Cross-references:
  RHEA: 21967
